# L-Arginyl-[pcp]
KEGG compound C22265
Also called: L-Arginyl-[peptidyl-carrier protein]

Reactions:
* L-Arginine + Peptidyl-carrier protein + ATP <=> L-Arginyl-[pcp] + AMP + Diphosphate (R12573, EC 6.2.1.63)
* (L-Arginyl)adenylate + Peptidyl-carrier protein <=> AMP + L-Arginyl-[pcp] (R12574, EC 6.2.1.63)
